Lrrn1 (MGI:MGI:106038)
Organism: Mus musculus
Type: Gene Ontology causal activity model

Annotated activities:
- Lrrn1 acts causally upstream of or within positive regulation of synapse assembly [direct assay: PMID 24613359]